NUP93 (nucleoporin 93kDa)
Signalling relations curated in SPIKE. Organism: Homo sapiens.

Member of: Nuclear Pore Complex (NPC) (complex)
Interacts with: AIRE (IP) [PMID 20085707]; ARF6 (Y2H) [PMID 17145710]; ILK (Y2H) [PMID 17145710]; GIPC1 (Y2H) [PMID 17145710, 17353931]; NUP205 (IP) [PMID 17235358]; PHLDA3 (Y2H) [PMID 17145710, 17353931]; PRKAB1 (Y2H) [PMID 17145710, 17353931]; PNKP (Y2H) [PMID 17145710, 17353931]; AHCTF1 (IP) [PMID 17235358]; PTP4A3 (Y2H) [PMID 17145710, 17353931]; PHB2 (Y2H) [PMID 17145710, 17353931]; BRF2 (Y2H) [PMID 17145710, 17353931]; SIL1 (IP) [PMID 17353931]; GSTK1 (Y2H) [PMID 17145710, 17353931]; NUP107 (IP) [PMID 17235358]; CIAO1 (Y2H) [PMID 17145710, 17353931]; MYC (IP) [PMID 17353931]; NEK6 (Y2H) [PMID 17145710, 17353931]; RAB5IF (Y2H) [PMID 17145710, 17353931]; SAP18 (Y2H) [PMID 17145710, 17353931]; CASP4 (Y2H) [PMID 17145710, 17353931]; TSC22D1 (Y2H) [PMID 17145710, 17353931]